DHR2 (SGD:S000001561)
GO-CAM causal activity model. Organism: Saccharomyces cerevisiae S288C.

Annotated activities:
- DHR2 has RNA helicase activity [PMID 10982841]
- DHR2 acts in maturation of SSU-rRNA from tricistronic rRNA transcript (SSU-rRNA, 5.8S rRNA, LSU-rRNA) [PMID 16449634]
- DHR2 acts in ribosome biogenesis [PMID 10982841]
Other statements:
- DHR2 (located in nucleolus) [PMID 10982841]